Organism: Plasmodium falciparum 3D7
Source: Malaria Parasite Metabolic Pathways (MPMP)

Proteins in the map:
- HSP70: PF3D7_0818900 (PfHsp70-1)
- HSP70-1: PF3D7_0818900 (PfHsp70-1)
- HSP70-2: PF3D7_0917900 (PfHsp70-2)
- HSP70-3: PF3D7_1134000 (PfHsp70-3)
- HSP70-X: PF3D7_0831700 (PfHsp70-x)
- HSP70-Y: PF3D7_1344200 (PfHsp70-y)
- HSP70-Z: PF3D7_0708800 (PfHsp70-z)
- JDP: PF3D7_0501100 (co-chaperone j domain protein jdp)
- NEF: PF3D7_0508500 (nd6 protein, putative)

The pathway described above is: The general ATPase cycle of HSP70

Category: Biochemistry > Post-translational - Chaperones and protein structure modifications
